Organism: Homo sapiens

Receptors in cell-cell communication lists:
1. AR (Androgen receptor): listed by MetaLinksDB; metabolite inhibition; score 940
2. ESR1 (Estrogen receptor): listed by MetaLinksDB; metabolite binding; score 994; metabolite inhibition; metabolite activation
3. ESR2 (Estrogen receptor beta): listed by MetaLinksDB; metabolite binding; score 986; metabolite inhibition; metabolite activation
4. OXTR (Oxytocin receptor): listed by MetaLinksDB; metabolite activation; score 929
5. PGR (Progesterone receptor): listed by MetaLinksDB; metabolite activation; score 938

Ligand: 17alpha-Estradiol